Caption: At least three different mechanisms could account for the neuroprotective effect of increased glutathione (GSH) release from astrocytes. (a) First, GSH reacts non-enzymatically with a variety of radicals and might function as a first line of defence against ROS/RNS in the extracellular space. (b) Second, it has been proposed that GSH might be a glia-derived neuromodulator and/or neurotransmitter. (c) Third, released GSH is hydrolysed by the γ-glutamyltranspeptidase (GGT) present on the external surfaces of astrocytes. The GGT produces the dipeptide cysteinyl-glycine, which then can be hydrolysed by the aminopeptidase N (APN) to release cysteine and glycine. (d) Astrocytes also release glutamine and hence make available all the necessary precursors for neuronal GSH synthesis. X, any acceptor of the γ-glutamyl moiety; MRP1, multidrug-resistance-associated protein 1; GCL, glutamate cysteine ligase; GS, glutathione synthase.
Paper: The Nrf2-ARE cytoprotective pathway in astrocytes. Marcelo R. Vargas, et al. Expert Rev Mol Med. ;11:e17-e17. PMC5563256, F3
Pathway figure: The Nrf2-ARE cytoprotective pathway in astrocytes
